d,d-T80-prallethrin
Gallus gallus, Comparative Toxicogenomics Database, MeSH C055818

Interactions in context:
- d,d-T80-prallethrin inhibits the reaction [[6-fluorotestosterone co-treated with Norgestrel] binds to and results in increased activity of AR protein] (PMID 33049310)
- d,d-T80-prallethrin binds to and results in decreased activity of ESR1 protein (PMID 33049310)
